Strychnine
Homo sapiens, Comparative Toxicogenomics Database, MeSH D013331

Strychnine binds to protein:
- CHRM2, CHRM3 (PMID 15647330)

Strychnine results in decreased activity of protein:
- GLRA1 (PMID 20719748)
- KCNH2 (PMID 28551711)

Interactions in context:
- Strychnine promotes the reaction [N-Methylscopolamine binds to CHRM2 protein] (PMID 9495826)
- Strychnine promotes the reaction [N-Methylscopolamine binds to CHRM4 protein] (PMID 9495826)
- Strychnine analog binds to and results in decreased activity of GLRA1 protein (PMID 16687139)
- Strychnine binds to and results in decreased activity of GLRA1 protein (PMID 15081878, 16687139)
- Strychnine promotes the reaction [Genistein results in decreased activity of GLRA1 protein] (PMID 20719748)
- Strychnine promotes the reaction [Quercetin results in decreased activity of GLRA1 protein] (PMID 20719748)
- Strychnine inhibits the reaction [NAD inhibits the reaction [3'-O-(4-benzoyl)benzoyladenosine 5'-triphosphate results in increased secretion of IL1B protein]] (PMID 29642561)
- Strychnine binds to and results in decreased activity of SCN5A protein (PMID 21616062)
- Strychnine inhibits the reaction [SLC22A2 protein results in increased uptake of 4-(4-dimethylaminostyryl)-1-methylpyridinium] (PMID 21599003)
